MESP2: pathway-derived functional interactions
Reactome functional interaction network. Organism: Homo sapiens.

MESP2 is acted on by [expression control] E2F1.